indole degradation to anthranil and anthranilate (MetaCyc pathway; reactions matched in BKMS-react)

- indole 2,3-dioxygenase (EC 1.13.11.17): indole + O2 = 2-formylaminobenzaldehyde
   note: natural substrates
   ids: KEGG R02338; MetaCyc INDOLE-23-DIOXYGENASE-RXN; BRENDA BR37072
-  (EC 1.14.13): O-aminobenzaldehyde + dioxygen + NADPH + H+ = anthranil + NADP+ + H2O
   note: natural substrates
   ids: MetaCyc RXN-15188
-  (EC 1.14.13): O-aminobenzaldehyde + dioxygen + NADPH = anthranilate + NADP+ + H2O
   note: natural substrates
   ids: MetaCyc RXN-15191
-  (EC 3.5.1): 2-formylaminobenzaldehyde + H2O = O-aminobenzaldehyde + formate + H+
   note: natural substrates
   ids: MetaCyc RXN-15187
Gene names in square brackets are Swiss-Prot proteins with that EC number.